FMN biosynthesis in Methanospirillum hungatei JF-1 (strain ATCC 27890 / DSM 864 / NBRC 100397 / JF-1)

Class: Cofactor biosynthesis

Sub-pathway: FMN from riboflavin (CTP route)
Step 1 of 1: Riboflavin kinase, gene ribK (Mhun_1259), UniProt Q2FPM5, EC 2.7.1.161
  riboflavin + CTP = CDP + FMN + H(+) [RHEA:25021]
  Cofactors: Mg(2+)
  Function: Catalyzes the CTP-dependent phosphorylation of riboflavin (vitamin B2) to form flavin mononucleotide (FMN).
